fluoranthene
Caenorhabditis elegans, Comparative Toxicogenomics Database, MeSH C007738

Fluoranthene results in increased expression of mRNA:
- col-181, cyp-37B1, F41F3.3, F59F5.4, gst-20, oac-17 (PMID 16168746)
- cyp-35A1, cyp-35A2, cyp-35A5, cyp-35C1 (PMID 15910738)
- pgp-9, snr-4, snr-5 (PMID 20331876)

Fluoranthene results in decreased expression of mRNA:
- aqp-1, C30G12.2, dhs-26, gst-4, hacd-1, T02G5.7 (PMID 16168746)
- fat-6, him-4, nas-6 (PMID 20331876)
